Category: Adrenomyeloneuropathy
Organism: Homo sapiens
Source: DisGeNet, disease

Members (6):
- ABCD1, HMOX1, IFNG, PEX13, PEX26, SOD2